# Cytochrome b-c1 complex subunit 9 (gene UQCR10, UniProt Q9UDW1, HMDBP00986, locus 22cen-q12.3); also called Complex III subunit 9, Complex III subunit X, Cytochrome c1 non-heme 7 kDa protein, Ubiquinol-cytochrome c reductase complex 7.2 kDa protein

Organism: Homo sapiens
Location: Mitochondrion inner membrane
General function: Involved in ubiquinol-cytochrome-c reductase activity
Specific function: This is a component of the ubiquinol-cytochrome c reductase complex (complex III or cytochrome b-c1 complex), which is part of the mitochondrial respiratory chain. This subunit interacts with cytochrome c1
Domains: UCR_UQCRX_QCR9 (PF05365)

## Associated metabolites
Heme; QH2; Ubiquinone-1; Ubiquinone-2

## Gene Ontology
Component: cell part; mitochondrial envelope; organelle envelope; envelope
Function: inorganic cation transmembrane transporter activity; cation transmembrane transporter activity; ion transmembrane transporter activity; substrate-specific transmembrane transporter activity; transmembrane transporter activity; monovalent inorganic cation transmembrane transporter activity; hydrogen ion transmembrane transporter activity; ubiquinol-cytochrome-c reductase activity; transporter activity
Process: cellular metabolic process; mitochondrial electron transport, ubiquinol to cytochrome c; generation of precursor metabolites and energy; metabolic process; electron transport chain; respiratory electron transport chain

## References
PMID 15489334, PMID 10591208, PMID 11042152, PMID 8592474